# UDP-galactose:D-glucose 4-beta-D-galactotransferase
KEGG reaction R06067

Equation
UDP-D-galactose + D-Glucose <=> Lactose + UDP

Compounds
D-Glucose (C00031, C6H12O6)

Enzymes
lactose synthase (EC 2.4.1.22)

Orthologs
alpha-lactalbumin (LALBA, K00704): human LALBA
beta-1,4-galactosyltransferase 1 (B4GALT1, K07966): human B4GALT1
beta-1,4-galactosyltransferase 2 (B4GALT2, K07967): human B4GALT2

Comment
Same as: R00503
